UTP14
Saccharomyces cerevisiae S288C, Gene Ontology annotations (SGD)

Regulator gene: S000004558, Utp14p

Activated targets (1):
- ECM16 (S000004735), ATP-dependent RNA helicase ECM16: target of enzyme activator activity, direct assay, PMID 26729466; target of enzyme activator activity, mutant phenotype, PMID 26729466
